L-tryptophan degradation via pyruvate pathway in Vibrio cholerae serotype O1 (strain ATCC 39541 / Classical Ogawa 395 / O395)

Class: Amino-acid degradation

Sub-pathway: indole and pyruvate from L-tryptophan
Step 1 of 1: Tryptophanase, gene tnaA (VC0395_1117), UniProt A5EYI0, EC 4.1.99.1
  L-tryptophan + H2O = indole + pyruvate + NH4(+) [RHEA:19553]
  Cofactors: pyridoxal 5'-phosphate
  Evidence for the pathway: by sequence model
